Bioactive components related proteins
Proteome study of dikaryotic and monokaryotic mycelia reveals the transfer between biological processes contributing to dikaryon growth advantage of the medicinal fungus Ganoderma lucidum. Huatao Yu, et al. BMC Genomics. 2025;26(NA). PMC12315474, F7

Bioactive components related proteins. A Triterpenoids biosynthesis pathway. Black characters represent metabolites. HMG-CoA: 3-hydroxy-3-methylglutaryl-CoA; IPP: isopentenyl diphosphate; DMAPP: dimethylallyl diphosphate; GPP: geranyl diphosphate; FPP: farnesyl diphosphate; HLDOA: 3-hydroxy-lanosta-8,24-dien-26-oic acid; DHLDOA: 3,28-dihydroxy-lanosta-8,24-dien-26-oic acid. Red characters represent enzymes identified in this study, and grey characters represent enzymes not identified in this study. AACT: acetyl-CoA acetyltransferase; HMGS: 3-hydroxy-3-methylglutaryl CoA synthase; HMGR:3-hydroxy-3-methylglutaryl CoA reductase; MK: mevalonate kinase; PMK: phosphomevalonate kinase; MVD: mevalonate pyrophosphate decarboxylase; IDI: isopentenyl diphosphate isomerase; FDPS: farnesyl-diphosphate synthase; SQS: squalene synthase; SE: squalene epoxidase; LSS: oxidosqualene-lanosterol cyclase. The heatmaps under enzymes represent expression profiles of enzymes in the 3 G. lucidum strains, and the 3 squares of the heatmap from left to right represent expressions in CGMCC5.0026, G.201702252-13, and G.2017030625-3, respectively. B Expression levels of immunomodulatory proteins. Letters (a and b) at the top of each plot show significantly different expressions (p < 0.05) in Tukey’s multiple comparison test

Candidate Homo sapiens genes, from OCR of the figure and alias matching: LSS, MVD, FDPS
